Reaction: UDP + 4-N-(N-Acetyl-D-glucosaminyl)-protein = UDP-N-acetyl-alpha-D-glucosamine + tripeptide
Not balanced or not checked.
Compounds:
- UDP (MNXM1102128; chebi:58223), C9H11N2O12P2, charge -3, SMILES O=C1C=CN([C@@H]2O[C@H](COP(=O)([O-])OP(=O)([O-])[O-])[C@@H](O)[C@H]2O)C(=O)N1
- 4-N-(N-Acetyl-D-glucosaminyl)-protein (MNXM730899; sabiorkM:7268)
- UDP-N-acetyl-alpha-D-glucosamine (MNXM1104529; chebi:57705), C17H25N3O17P2, charge -2, SMILES CC(=O)N[C@H]1[C@@H](OP(=O)([O-])OP(=O)([O-])OC[C@H]2O[C@@H](N3C=CC(=O)NC3=O)[C@H](O)[C@@H]2O)O[C@H](CO)[C@@H](O)[C@@H]1O
- tripeptide (MNXM733318; chebi:47923), C6H8N3O4*3, charge 0, SMILES [*]C(N)C(=O)NC([*])C(=O)NC([*])C(=O)O

The same reaction in each source database:
- SABIO-RK: UDP-N-acetyl-D-glucosamine + Protein = UDP + 4-N-(N-Acetyl-D-glucosaminyl)-protein

Names: protein O-GlcNAc transferase
EC numbers: 2.4.1.255 (protein O-GlcNAc transferase)
Source identifiers: SABIO-RK 872
MetaNetX MNXR151533
